Eef1g: innate immunity interactions
Curated in InnateDB. Organism: Mus musculus.

- Eed interacts with Eef1g (physical association). coimmunoprecipitation, stem cell, embryo, PMID 24457600; affinity chromatography technology, PMID 24457600